Organism: Methanosarcina mazei (strain ATCC BAA-159 / DSM 3647 / Goe1 / Go1 / JCM 11833 / OCM 88) (Methanosarcina frisia)

Member: Probable L-tyrosine/L-aspartate decarboxylase, gene mfnA (MM_1317), UniProt Q8PXA5, EC 4.1.1.11, 4.1.1.25
  L-tyrosine + H(+) = tyramine + CO2 [RHEA:14345]
  L-aspartate + H(+) = beta-alanine + CO2 [RHEA:19497]
  Cofactors: pyridoxal 5'-phosphate
  Evidence for the pathway: by sequence model
Member: (5-formylfuran-3-yl)methyl phosphate synthase, gene mfnB (MM_1114), UniProt Q8PXV2, EC 4.2.3.153
  2 D-glyceraldehyde 3-phosphate = 4-(hydroxymethyl)-2-furancarboxaldehyde phosphate + phosphate + 2 H2O [RHEA:43536]
  Function: Catalyzes the formation of 4-(hydroxymethyl)-2-furancarboxaldehyde phosphate (4-HFC-P) from two molecules of glyceraldehyde-3-P (GA-3-P).
  Evidence for the pathway: by sequence model

Pathway: methanofuran biosynthesis (cofactor biosynthesis) in Methanosarcina mazei (strain ATCC BAA-159 / DSM 3647 / Goe1 / Go1 / JCM 11833 / OCM 88) (Methanosarcina frisia).
